Pathway: tricarboxylic acid cycle
Organism: Prochlorococcus marinus (strain MIT 9313)

Class: Carbohydrate metabolism

Sub-pathway: (S)-malate from fumarate
Step 1 of 1: Fumarate hydratase class II, gene fumC (PMT_1485), UniProt Q7V5R2, EC 4.2.1.2
  (S)-malate = fumarate + H2O [RHEA:12460]
  Location: Cytoplasm
  Function: Involved in the TCA cycle. Catalyzes the stereospecific interconversion of fumarate to L-malate.
  Evidence for the pathway: by sequence model

Sub-pathway: oxaloacetate from (S)-malate (quinone route)
Step 1 of 1: Probable malate:quinone oxidoreductase, gene mqo (PMT_0255), UniProt Q7V8S6, EC 1.1.5.4
  (S)-malate + a quinone = a quinol + oxaloacetate [RHEA:46012]
  Cofactors: FAD
  Evidence for the pathway: by sequence model
